L-cysteine biosynthesis II (tRNA-dependent)

Source: MetaCyc pathway diagram

Processes:
1. an O-phospho-L-seryl-[tRNACys] + hydrogen sulfide => phosphate + an L-cysteinyl-[tRNACys]
   catalysed by: PscS
2. H2O + an L-cysteinyl-[tRNACys] => a tRNACys + cys + H+
3. 3-phospho-L-serine + a tRNACys + ATP => diphosphate + an O-phospho-L-seryl-[tRNACys] + AMP
   catalysed by: SepS

Identifier: PWY-6308
